H(+)/Cl(-) exchange transporter ClcA (clcA, b0155, UniProt P37019); also called ClC-ec1

Organism: Escherichia coli K-12 MG1655
Location: Cell inner membrane; Multi-pass membrane protein (Probable)
General function: Involved in ion channel activity
Specific function: Proton-coupled chloride transporter. Functions as antiport system and exchanges two chloride ions for 1 proton. Probably acts as an electrical shunt for an outwardly-directed proton pump that is linked to amino acid decarboxylation, as part of the extreme acid resistance (XAR) response

Metabolites:
Chloride; Hydrogen (gas); Hydrogen ion

Gene Ontology:
Component: cell part; membrane
Function: anion channel activity; chloride channel activity; ion channel activity; ion transmembrane transporter activity; substrate-specific transmembrane transporter activity; transmembrane transporter activity; transporter activity; voltage-gated chloride channel activity
Process: anion transport; chloride transport; establishment of localization; inorganic anion transport; ion transport; transmembrane transport; transport

References:
PMID 16949616, PMID 14985752, PMID 9278503, PMID 11796999, PMID 12649487, PMID 8202364, PMID 16738553, PMID 12384697, PMID 18678918, PMID 19139174, PMID 16341087, PMID 10539975, PMID 11196649, PMID 16905147, PMID 10648805